(GlcNAc)2 Catabolic Operon (SEED subsystem)

Functional roles, each with the reactions it catalyses.

Beta-hexosaminidase (EC 3.2.1.52)
  rxn00016: H2O + Chitobiose => 2 N-Acetyl-D-glucosamine

Class: Carbohydrates > Aminosugars